N-Hydroxy-amino acid (cpd12753) in ModelSEED biochemistry

formula C2H4NO3R, charge 0, mass 90.0; SMILES *[C@H]([NH2+]O)C(=O)[O-]

Synonyms: N-Hydroxy-L-amino acid

KEGG C05710

Formed in:
- NADPH + O2 + H+ + L-Amino acid <=> H2O + NADP + N-Hydroxy-amino acid (rxn05950, EC 1.14.13.-)
Consumed in:
- AH2 + H2 + N-Hydroxy-amino acid <=> A + 2-Oxoacid oxime (rxn06821)
- A + N-Hydroxy-amino acid <=> AH2 + 2-Oxoacid oxime (rxn11638, EC 1.14.13.-)